Cathepsin-B - cystatin-A complex
Organism: Homo sapiens
Complex Portal accession: CPX-98
Assembly: Heterotetramer

Complex of cathepsin-B with its inhibitor cystatin-A. Cystatin displaces the occluding loop in the catalytic cleft thus inhibiting the enzyme's peptidase activity.

Properties: Displacement of the occluding loop is dependent on the size of the substrate or inhibitor.

Gene Ontology: peptidase inhibitor activity (GO:0030414); peptidase inhibitor complex (GO:1904090)

Components:
CSTA (Cystatin-A, UniProt P01040), 1 copy
CTSB (Cathepsin B, UniProt P07858), 1 copy

PDB structures: 3k9m
Evidence: physical interaction evidence used in manual assertion (ECO:0000353); intact:EBI-8309397